 (BioModels MODEL2408040003): *Caprolactam Degradation
Organism: an unnamed organism
9 reactions and 12 genes.

- H2O + 6_Hexanolide -> 6 Hydroxyhexanoic acid in the cytosol. epsilon-Caprolactone lactonohydrolase (EC 3.1.1.17), encoded by LdBPK_262730.
- NADP+ + 6 Hydroxyhexanoic acid -> H + Nicotinamide adenine dinucleotide phosphate reduced + Adipate_semialdehyde in the cytosol. 6-Hydroxyhexanoate:NADP+ oxidoreductase (EC 1.1.1.2), encoded by LdBPK_230410.
- H2O + N_Cyclohexylformamide -> Formate + H + Cyclohexylamine in the cytosol. N-Cyclohexylformamide hydrolase (EC 3.5.1.-), encoded by LdBPK_260200 or LdBPK_341900.
- H2O + 5 Carboxy 2 pentenoyl CoA <-> 3S 3 Hydroxyadipyl CoA in the glycosome. (3S)-3-hydroxyacyl-CoA hydro-lyase (EC 4.2.1.17), encoded by LdBPK_180580 or LdBPK_332740 or LdBPK_323830.
- 3S 3 Hydroxyadipyl CoA + NAD+ -> 6 H + Nicotinamide adenine dinucleotide reduced + 3 Oxoadipyl CoA in the glycosome. (S)-3-hydroxyacyl-CoA:NAD+ oxidoreductase (EC 1.1.1.35), encoded by LdBPK_332740 or LdBPK_242110.
- H2O + 5 Carboxy 2 pentenoyl CoA <-> 3S 3 Hydroxyadipyl CoA in the mitochondria. (3S)-3-hydroxyacyl-CoA hydro-lyase (EC 4.2.1.17), encoded by LdBPK_350360 or LdBPK_292420 or LdBPK_261530.
- NAD+ + 3S 3 Hydroxyadipyl CoA -> 6 H + Nicotinamide adenine dinucleotide reduced + 3 Oxoadipyl CoA in the mitochondria. (S)-3-hydroxyacyl-CoA:NAD+ oxidoreductase (EC 1.1.1.35), encoded by LdBPK_361200 or LdBPK_261530.
- NAD+ + S 3 Hydroxy 2 methylbutyryl CoA <-> H + Nicotinamide adenine dinucleotide reduced + 2 Methyl 3 acetoacetyl CoA in the mitochondria. 3-hydroxyacyl-CoA dehydrogenase (2-Methylacetoacetyl-CoA) (EC 1.1.1.35), encoded by LdBPK_361200 or LdBPK_261530.
- NAD+ + 3 Hydroxy 2 methylpropanoate <-> H + Nicotinamide adenine dinucleotide reduced + S Methylmalonate semialdehyde in the mitochondria. 3-hydroxyacyl-CoA dehydrogenase (EC 1.1.1.35), encoded by LdBPK_361200 or LdBPK_261530.

Genes: LdBPK_230410, LdBPK_262730, LdBPK_332740, LdBPK_242110, LdBPK_361200, LdBPK_261530, LdBPK_260200, LdBPK_341900, LdBPK_180580, LdBPK_323830, LdBPK_350360, LdBPK_292420